SLC27A2: pathway-derived functional interactions
Reactome functional interaction network. Organism: Homo sapiens.

- SLC27A2 is functionally linked, without direction, to [same complex, shared input] PEX10, PEX12, PEX13, PEX14, PEX2, PEX5.